Regulog: ykkC-yxkD - Pseudomonadaceae
Species: Pseudomonadaceae
Database: RegPrecise 3
Biological process: Multidrug resistance
Regulator family: RF00442
Regulator type: RNA regulatory element
Genomes: Pseudomonas syringae pv. tomato str. DC3000 (7 genes); Pseudomonas stutzeri A1501 (5 genes); Pseudomonas mendocina ymp (7 genes)

Regulated gene orthologs, most conserved first:
- uctP (Urea carboxylase-related ABC transporter, permease protein): 3 of 3 genomes (PSPTO4239, PST_2011, Pmen_1365)
- uctA (Urea carboxylase-related ABC transporter, ATPase protein): 3 of 3 genomes (PSPTO4240, PST_2010, Pmen_1364)
- amt1 (Urea carboxylase-related aminomethyltransferase (EC 2.1.2.10)): 3 of 3 genomes (PSPTO4241, PST_2009, Pmen_1360)
- amt2 (Urea carboxylase-related aminomethyltransferase (EC 2.1.2.10)): 3 of 3 genomes (PSPTO4242, PST_2008, Pmen_1359)
- uctB1 (Urea carboxylase-related ABC transporter, periplasmic substrate-binding protein): 2 of 3 genomes (PSPTO4238, Pmen_1366)
- ucaA (Urea carboxylase (EC 6.3.4.6) # [Carbamoyl-phosphate synthase large chain (EC 6.3.5.5), ATP binding domain/Biotin carboxylase (EC 6.3.4.14)/Allophanate hydrolase 2 subunit 2 (EC 3.5.1.54)/Allophanate hydrolase 2 subunit 1 (EC 3.5.1.54)/Biotin carboxyl ...): 2 of 3 genomes (PSPTO4243, Pmen_1358)
- ucaB (Allophanate hydrolase (EC 3.5.1.54)): 1 of 3 genomes (PSPTO4244)
- uctB2 (ABC transporter, periplasmic substrate-binding protein): 1 of 3 genomes (PST_2003)
